Possible Homo sapiens genes, matched automatically to the figure's text: PHGDH, PSAT1, PSPH, DHFR, MTHFD1, SHMT1, MTHFD2, SHMT2

Caption: Serine/glycine metabolism in proliferating cells. (a) The serine synthesis pathway (SSP). Serine can be imported from the extracellular environment by several members of the SLC superfamily of transporters, and it can also be synthesized de novo in the cytosol via the SSP. The SSP branches from glycolysis at the point of 3-phosphoglycerate (3-PG) and involves three sequential reactions catalyzed by 3-phosphoglycerate dehydrogenase (PHGDH), phosphoserine aminotransferase (PSAT1) and phosphoserine phosphatase (PSPH). Up to 10% of glycolytic carbon is shunted into the SSP in cancer cells. The gene encoding PHGDH is recurrently amplified in a subset of human cancers, and is frequently overexpressed even in the absence of amplification. The endproduct of the SSP, serine, allosterically activates pyruvate kinase M2 (PKM2), allowing glycolytic flux to increase. Thus, when serine is depleted PKM2 activity becomes suppressed and glycolytic intermediates including 3-PG accumulate to supply the SSP. In addition, the glycolytic intermediate 2-phosphoglycerate (2-PG) activates PHGDH. Thick blue arrows indicate multistep pathways and blue text indicates their products. Dotted green line and ‘+’ symbol indicate enzymatic activation mechanisms. (b) Contribution of serine and glycine to one-carbon metabolism. In proliferating mammalian cells, the mitochondrial isoform serine hydroxymethyltransferase 2 (SHMT2), and not cytosolic SHMT1, is the primary catalyst of serine to glycine conversion (the SHMT1 reaction is indicated by a thin dotted line, and the SHMT2 reaction by a thick solid line, to illustrate the primary flow of carbon). The SHMT reaction transfers a one-carbon unit from serine to tetrahydrofolate (THF), generating glycine and 5,10-methylenetetrahydrofolate (5,10-CH2-THF). The mitochondrial glycine cleavage system (GCS) transfers a one-carbon unit from glycine to THF, also generating 5,10-CH2-THF. This intermediate is oxidized in the mitochondrion by methylenetetrahydrofolate dehydrogenase 2 (MTHFD2) or MTHFD2-like (MTHFD2L) to yield 10-formyl-THF. THF can be regenerated from 10-formyl-THF, with the release of formate, in a reaction catalyzed by MTHFD1L. After transport into the cytosol, formate is consumed by the trifunctional MTHFD1 along with cytosolic THF, generating cytosolic 10-formyl-THF, which is required for purine synthesis, and cytosolic 5,10-CH2-THF. The latter intermediate donates the one-carbon unit to convert deoxyuridine monophosphate (dUMP) to deoxythymidine monophosphate (dTMP), a reaction catalyzed by thymidylate synthase (TYMS). The other product of the TYMS reaction, dihydrofolate, is converted back to tetrahydrofolate by the enzyme dihydrofolate reductase (DHFR). TYMS is a target of the commonly used chemotherapy drugs pemetrexed and 5-fluorouracil (5-FU), and DHFR is a target of pemetrexed and methotrexate. Cytosolic 5,10-CH2-THF also donates a one-carbon unit for homocysteine methylation in the methionine cycle. Thick blue arrows indicate multistep pathways and blue text indicates their products. Reactions involving transfer of one-carbon units are highlighted with the text ‘1C’ in blue. Abbreviations:α-KG, α-ketoglutarate; ENO, enolase; LDH, lactate dehydrogenase; PGAM, phosphoglycerate mutase; Pi, inorganic phosphate; 3-PG, 3-phosphoglycerate; SSP, serine synthesis pathway. Amino acids are denoted by their standard three-letter abbreviations.
Paper: Targeting amino acid metabolism for cancer therapy. Michael J. Lukey, et al. Drug Discov Today. ;22(5):796-804. PMC5429979, Figure 3
Pathway figure: Serine/glycine metabolism in proliferating cells
